# 4-Carboxy-2-hydroxymuconate semialdehyde
KEGG compound C04484
Also called: 4-Carboxy-2-hydroxy-cis,cis-muconate 6-semialdehyde

[Properties]
* Formula: C7H6O6
* Exact mass: 186.0164
* Mol weight: 186.12

[Reactions]
* 3,4-Dihydroxybenzoate + Oxygen <=> 4-Carboxy-2-hydroxymuconate semialdehyde (R01632, EC 1.13.11.8)
* 4-Carboxy-2-hydroxymuconate semialdehyde + NADP+ + H2O <=> (1E,3E)-4-Hydroxybuta-1,3-diene-1,2,4-tricarboxylate + NADPH + H+ (R04453)
* 4-Carboxy-2-hydroxymuconate semialdehyde + H2O <=> 4-Methylene-2-oxoglutarate + Formate (R04488, EC 3.7.1.-)
* 2-Hydroxy-2-hydropyrone-4,6-dicarboxylate <=> 4-Carboxy-2-hydroxymuconate semialdehyde (R04489)

[Pathways]
* Benzoate degradation (map00362)
* Polycyclic aromatic hydrocarbon degradation (map00624)
* Aminobenzoate degradation (map00627)
* Metabolic pathways (map01100)
* Microbial metabolism in diverse environments (map01120)

[Cross-references]
* CAS: 28345-81-5
* PubChem: 7103
* ChEBI: 18046
* J-GLOBAL: J1.263.603B
